Organism: Homo sapiens

Ligands in cell-cell communication lists:
- SEMA6D (Semaphorin-6D): listed by Baccin 2019 (via LIANA), CellTalkDB, EMBRACE (via LIANA), LRdb, NicheNet v2, OmniPath ligrecextra, Ramilowski 2015, connectomeDB2020, iTALK; plasma membrane ligand; literature supported; PMID 26198319, 32196115, 16715077
- PLXNA1 (Plexin-A1): listed by Cellinker (via LIANA), NicheNet v2
- CD44 (CD44 antigen): listed by CellPhoneDB v5; ligand-receptor; PMID 31900164
- CLEC4G (C-type lectin domain family 4 member G): listed by ConnectomeDB2025; PMID 26943817

Receptor: TYROBP
Protein name: TYRO protein tyrosine kinase-binding protein